# Nitrilotriacetic acid
KEGG compound C14695
Also called: Triglycollamic acid; Nitrilotriacetate

[Properties]
- Formula: C6H9NO6
- Exact mass: 191.0430
- Mol weight: 191.14

[Reactions]
- Nitrilotriacetic acid + Reduced FMN + Oxygen <=> Iminodiacetate + Glyoxylate + FMN + H2O (R09798, EC 1.14.14.10)

[Cross-references]
- CAS: 139-13-9
- PubChem: 17395694
- ChEBI: 44557
- PDB-CCD: NTA[PDBj]
- J-GLOBAL: J2.533J
